A KEGG ortholog group

Pathways:
MAPK signaling pathway (map04010)
Calcium signaling pathway (map04020)
Circadian entrainment (map04713)
map04900 (map04900)
Aldosterone synthesis and secretion (map04925)
Cortisol synthesis and secretion (map04927)
GnRH secretion (map04929)
Cushing syndrome (map04934)

Diseases:
Neurodevelopmental disorder with speech impairment and with or without seizures (H02858)

Functional classification:
KEGG Orthology (KO) > Brite Hierarchies > Protein families: signaling and cellular processes > Ion channels
Ion channels > Voltage-gated cation channels > Calcium channel, voltage-gated (Cav)

The ortholog described above: voltage-dependent calcium channel T type alpha-1I
KEGG ortholog K04856
Symbol: CACNA1I, CAV3.3

Genes in model organisms:
Homo sapiens (human): CACNA1I
Mus musculus (house mouse): Cacna1i
Rattus norvegicus (rat): Cacna1i
Danio rerio (zebrafish): cacna1ib, cacna1ia

Cross-references:
GO: 0005245
TC: 1.A.1.11.7

References:
Gomora JC et al. Cloning and expression of the human T-type channel Ca(v)3.3: insights into prepulse facilitation. Biophys J 83:229-41 (2002) doi:10.1016/S0006-3495(02)75164-3
Murbartian J et al. Functional impact of alternative splicing of human T-type Cav3.3 calcium channels. J Neurophysiol 92:3399-407 (2004) doi:10.1152/jn.00498.2004
